Candidate Homo sapiens genes, from OCR of the figure and alias matching: ANGPTL2, LEP, POSTN, TXNIP, ALPL, STAT3, SAA1, SGK1, EGR1

Caption: 5 nM PhIP activates STAT3-mediated transcriptional regulation. Genes within the STAT3 pathway were modulated by exposure to 5 nM PhIP for 72 h. One star denotes significance at <0.05 in the unadjusted model and two stars denote significance at <0.05 after adjustment for multiple comparisons
Paper: 2-amino-1-methyl-6-phenylimidazo(4,5-b) pyridine (PhIP) induces gene expression changes in JAK/STAT and MAPK pathways related to inflammation, diabetes and cancer. Lora J. Rogers, et al. Nutr Metab (Lond). 2016;13:54. PMC4992261, Fig. 4
Pathway figure: 5 nM PhIP activates STAT3-mediated transcriptional regulation
